Type: protein
Organism: Homo sapiens

Targets:
- [this protein] up-regulates the activity of PPARG by binding. PMID 16835228
- [this protein] up-regulates the activity of CHEK1 by phosphorylation. PMID 30804322
- [this protein] up-regulates ETS1 by phosphorylation at Thr38. PMID 12048211
- [this protein] up-regulates MAP2K5 by phosphorylation at Ser137, Ser149, Ser142, Ser129. PMID 12628002
- [this protein] up-regulates the activity of [this protein] by phosphorylation at Thr733, Ser731, Ser803, Ser567. PMID 20667468
- [this protein] up-regulates MEF2A by phosphorylation at Thr312, Thr319, Ser355. PMID 10849446
- [this protein] up-regulates MEF2C by phosphorylation at Ser387. PMID 9384584
- [this protein] up-regulates MEF2D by phosphorylation at Ser180. PMID 10849446
- [this protein] up-regulates the activity of NEUROG1 by phosphorylation. PMID 19365559
- [this protein] up-regulates the activity of NR4A2 by phosphorylation. PMID 17020917
- [this protein] up-regulates the quantity of PTK2 by phosphorylation at Ser910. PMID 32144580
- [this protein] up-regulates the activity of PTK2 by phosphorylation at Tyr397. PMID 33981002
- [this protein] up-regulates the activity of RPS6KA3 by phosphorylation. PMID 16626623
- [this protein] up-regulates SGK1 by phosphorylation at Ser78. PMID 11254654
- [this protein] down-regulates the activity of GJA1 by phosphorylation at Ser255. PMID 12637502
- [this protein] down-regulates PML by phosphorylation. PMID 20832753
- [this protein] down-regulates the activity of PML by phosphorylation at Thr409, Ser403. PMID 23730625
- [this protein] increases the expression of KLF2 by transcriptional regulation (indirect). PMID 23612709
- [this protein] increases the expression of KLF4 by transcriptional regulation (indirect). PMID 23612709

Regulator: MAPK7
Identifier: Q13164
Protein name: Mitogen-activated protein kinase 7